Reaction: diphosphate + (+)-beta-cedrene = (2E,6E)-farnesyl diphosphate
Mass and charge balanced.
Compounds:
- diphosphate (MNXM11; chebi:33019), HO7P2, charge -3, SMILES [H]OP(=O)([O-])OP(=O)([O-])[O-]
- (+)-beta-cedrene (MNXM1371424; chebi:232853), C15H24, charge 0, SMILES C=C1CC[C@@]23C[C@@H]1C(C)(C)[C@@H]2CC[C@H]3C
- (2E,6E)-farnesyl diphosphate (MNXM1363833; chebi:175763), C15H25O7P2, charge -3, SMILES CC(C)=CCC/C(C)=C/CC/C(C)=C/COP(=O)([O-])OP(=O)([O-])[O-]

The same reaction in each source database:
- MetaCyc: (2E,6E)-farnesyl diphosphate => beta-cedrene + diphosphate
- ModelSEED: Farnesyldiphosphate = PPi + H+ + beta-cedrene

Names: RXN-8586.c
EC numbers: 4.2.3; 4.2.3.-
Source identifiers: MetaCyc RXN-8586, ModelSEED rxn25014
MetaNetX MNXR122384
